Organism: Escherichia coli (strain K12 / DH10B)

Member: Fructose-1,6-bisphosphatase class 1, gene fbp (ECDH10B_4427), UniProt B1XEL4, EC 3.1.3.11
  beta-D-fructose 1,6-bisphosphate + H2O = beta-D-fructose 6-phosphate + phosphate [RHEA:11064]
  Cofactors: Mg(2+)
  Location: Cytoplasm
  Evidence for the pathway: by sequence model
Member: Phosphoenolpyruvate carboxykinase (ATP), gene pckA (ECDH10B_3578), UniProt B1X750, EC 4.1.1.49
  oxaloacetate + ATP = phosphoenolpyruvate + ADP + CO2 [RHEA:18617]
  Cofactors: Mn(2+)
  Location: Cytoplasm
  Function: Involved in the gluconeogenesis. Catalyzes the conversion of oxaloacetate (OAA) to phosphoenolpyruvate (PEP) through direct phosphoryl transfer between the nucleoside triphosphate and OAA.
  Evidence for the pathway: by sequence model
Member: Glucose-6-phosphate isomerase, gene pgi (ECDH10B_4214), UniProt B1XC24, EC 5.3.1.9
  alpha-D-glucose 6-phosphate = beta-D-fructose 6-phosphate [RHEA:11816]
  Location: Cytoplasm
  Evidence for the pathway: by sequence model
Member: Triosephosphate isomerase, gene tpiA (ECDH10B_4108), UniProt B1XB85, EC 5.3.1.1
  D-glyceraldehyde 3-phosphate = dihydroxyacetone phosphate [RHEA:18585]
  Location: Cytoplasm
  Function: Involved in the gluconeogenesis. Catalyzes stereospecifically the conversion of dihydroxyacetone phosphate (DHAP) to D-glyceraldehyde-3-phosphate (G3P).
  Evidence for the pathway: by sequence model

Pathway: gluconeogenesis (carbohydrate biosynthesis) in Escherichia coli (strain K12 / DH10B).
